Protection effects of Aucubin (AU) against lipid accumulation and inflammation in tyloxapol induced hyperlipidaemia mice and apoC‐III induced differential 3T3‐L1 cells via activating Nrf2/hemeoxygenase‐1 (HO‐1) signalling pathway
Aucubin inhibited lipid accumulation and oxidative stress via Nrf2/HO‐1 and AMPK signalling pathways. Bingyu Shen, et al. J Cell Mol Med. 2019 Jun;23(6):4063-4075. PMC6533504, Figure 7

Protection effects of Aucubin (AU) against lipid accumulation and inflammation in tyloxapol induced hyperlipidaemia mice and apoC‐III induced differential 3T3‐L1 cells via activating Nrf2/hemeoxygenase‐1 (HO‐1) signalling pathway. AU aggravated the phosphorylation of acetyl‐CoA carboxylase (ACC), adenosine 5′‐monophosphate‐activated protein kinase (AMPKα), AMPKβ and protein kinase B (AKT), which contributed to up‐regulating peroxisome proliferator‐activated receptor α (PPARα) and PPARγ. On the other hand, AU alleviated the oxidative stress and inflammation response by inhibiting the release of tumour necrosis factor receptor‐α (TNF‐α), interleukin‐1β (IL‐1β), IL‐6 and ROS. Importantly, these signalling pathways play a pivotal role in suppressing lipid accumulation and oxidative stress
